Caption: aConditions: (a) Li, NH3, t-BuOH, THF, −78 → −33 → −78 °C, 98%. (b) (DHQD)2PHAL, K2OsO4, CH3SO2NH2, t-BuOCH3–t-BuOH-H2O, −5 °C, 62%, 91% ee. (c) Pd(OAc)2, O2, DMSO, 24 °C, 92%. (d) MesCH(OCH3)2, PPTS, CH3CN, 24 → 50 °C, 85%. (e) TMSCH2MgCl, CuI, HMPA, Et3N, TMSCl, THF, −30 → −60 → −78 °C; Pd(OAc)2, CH3CN, 24 °C, 82%. (f) TASF(Et), CH2Cl2, −78 °C, 81%. (g) Pd(OAc)2, polymer-supported PPh3, Ag2CO3, toluene, 80 °C, 95%. (h) TfN3, DMAP, CH3CN, −20 °C, 51%.
Paper: 11-Step Enantioselective Synthesis of (−)-Lomaiviticin Aglycon. Seth B. Herzon, et al. J Am Chem Soc. ;133(19):7260-7263. PMC5357143, S1
Pathway figure: 11-Step Enantioselective Synthesis of (−)-Lomaiviticin Aglycon
